Left side:
- 4-methyl-2-oxopentanoate: CHEBI:17865; formula C6H9O3, charge -1; SMILES CC(C)CC(=O)C(=O)[O-]
- L-kynurenine [L-kynurenine zwitterion]: CHEBI:57959; formula C10H12N2O3, charge 0; SMILES Nc1ccccc1C(=O)C[C@H]([NH3+])C(=O)[O-]
Right side:
- 4-(2-aminophenyl)-2,4-dioxobutanoate: CHEBI:58147; formula C10H8NO4, charge -1; SMILES Nc1ccccc1C(=O)CC(=O)C(=O)[O-]
- L-leucine [L-leucine zwitterion]: CHEBI:57427; formula C6H13NO2, charge 0; SMILES CC(C)C[C@H]([NH3+])C(=O)[O-]
Reaction SMILES (left to right): CC(C)CC(=O)C(=O)[O-].NC1=CC=CC=C1C(=O)C[C@H]([NH3+])C(=O)[O-]>>NC1=C(C(=O)CC(=O)C(=O)[O-])C=CC=C1.CC(C)C[C@H]([NH3+])C(=O)[O-]
Status: approved, chemically balanced.

Literature: PMID:18620547, PMID:15556614

These participants make up RHEA:66072: 4-methyl-2-oxopentanoate + L-kynurenine = 4-(2-aminophenyl)-2,4-dioxobutanoate + L-leucine
Comment: RHEA:66072 part of RHEA:66068
